N-(ultra-long-chain-acyl)-sphingoid base 

SwissLipids class SLM:000782300.
Parent class: Ceramide
Formula: C4H7NO3R2
SMILES: OC[C@@H]([C@@H](*)O)NC(=O)*
ChEBI: CHEBI:144713
Lipid structures in the class: 1